One subsystem of iZ_1308, a genome-scale metabolic model of Escherichia coli O157:H7 str. EDL933: 1 reaction and 1 gene.

1. Pseudouridylate synthase
   2 H+ + Alpha-D-Ribose 5-phosphate + Uracil → H2O + Pseudouridine 5 phosphate C9H11N2O9P  (cytosol)
   Genes: sfhB

Subsystem: Translation